Signal transduction pathways activated by GlcNAc
N-Acetylglucosamine Regulates Morphogenesis and Virulence Pathways in Fungi. Kyunghun Min, et al. J Fungi (Basel). 2020 Mar;6(1):8. PMC7151181, F3

Signal transduction pathways activated by GlcNAc. GlcNAc induces a pathway that acts through the Ngs1 and Rep1 transcription factors to induce the GlcNAc catabolic genes. It also induces a cAMP-independent pathway to stimulate hyphal growth (dashed line). These pathways do not require metabolism of GlcNAc. However, if GlcNAc is catabolized it makes the extracellular environment more alkaline, which activates signaling through the Rim101 pathway that synergizes with GlcNAc to stimulate hyphal morphogenesis and gene induction. The wavy green line in the plasma membrane indicates the pH sensing complex. Lines with an arrowhead indicate activation and lines with a blunt tip indicate negative regulation.

Candidate Homo sapiens genes, from OCR of the figure and alias matching: TPK1, TEC
